Data on one enzyme class from the literature (BRENDA) (part 8 of 8)

Kim, H. Characterization of a human dihydrolipoamide dehydrogenase mutant showing significantly decreased catalytic efficiency toward NAD+ (2020), J. Korean Chem. Soc., 64, 141-144 .
Organisms: Homo sapiens
Substrates and products: dihydrolipoamide + NAD+ -> lipoamide + NADH + H+
Cofactors: FAD; NAD+
KM: 0.19 mM for NAD+ (wild type enzyme, at pH 8.0 and 37°C); 0.52 mM for dihydrolipoamide (mutant enzyme P355A, at pH 8.0 and 37°C); 0.64 mM for dihydrolipoamide (wild type enzyme, at pH 8.0 and 37°C); 0.7 mM for NAD+ (mutant enzyme P355A, at pH 8.0 and 37°C)
kcat: 624 s-1 for NAD+ (mutant enzyme P355A, at pH 8.0 and 37°C); 624 s-1 for dihydrolipoamide (mutant enzyme P355A, at pH 8.0 and 37°C); 899 s-1 for NAD+ (wild type enzyme, at pH 8.0 and 37°C); 899 s-1 for dihydrolipoamide (wild type enzyme, at pH 8.0 and 37°C)
kcat/KM: 891 mM-1 s-1 for NAD+ (mutant enzyme P355A, at pH 8.0 and 37°C); 1200 mM-1 s-1 for dihydrolipoamide (mutant enzyme P355A, at pH 8.0 and 37°C); 1405 mM-1 s-1 for dihydrolipoamide (wild type enzyme, at pH 8.0 and 37°C); 4732 mM-1 s-1 for NAD+ (wild type enzyme, at pH 8.0 and 37°C)
Variants: P355A (the mutation makes enzyme binding to NAD+ substantially less efficient. The catalytic efficiency of the mutant toward NAD+ is decreased by 81% compared to the wild type enzyme)
Subunits: homodimer (2 * 50000, SDS-PAGE); homodimer (2 * 50216, calculated from amino acid sequence)
Cloning: expressed in Escherichia coli
Purification: nickel affinity column chromatography

Kim, H. Characterization of a site-specifically modified human dihydrolipoamide dehydrogenase mutant showing significantly changed kinetic properties (2021), J. Korean Chem. Soc., 65, 83-87 .
Organisms: Homo sapiens
Substrates and products: dihydrolipoamide + NAD+ -> lipoamide + NADH + H+
Cofactors: FAD; NAD+
KM: 0.031 mM for dihydrolipoamide (mutant enzyme P387A, at pH 8.0 and 37°C); 0.035 mM for NAD+ (mutant enzyme P387A, at pH 8.0 and 37°C); 0.19 mM for NAD+ (wild type enzyme, at pH 8.0 and 37°C); 0.64 mM for dihydrolipoamide (wild type enzyme, at pH 8.0 and 37°C)
kcat: 116 s-1 for NAD+ (mutant enzyme P387A, at pH 8.0 and 37°C); 116 s-1 for dihydrolipoamide (mutant enzyme P387A, at pH 8.0 and 37°C); 899 s-1 for NAD+ (wild type enzyme, at pH 8.0 and 37°C); 899 s-1 for dihydrolipoamide (wild type enzyme, at pH 8.0 and 37°C)
Variants: P387A (the mutation deteriorates severely the catalytic power of the enzyme)
Subunits: homodimer (2 * 50000, SDS-PAGE); homodimer (2 * 50216, calculated from amino acid sequence)

Dayan, A.; Yeheskel, A.; Lamed, R.; Fleminger, G.; Ashur-Fabian, O. Dihydrolipoamide dehydrogenase moonlighting activity as a DNA chelating agent (2020), Proteins, 89, 21-28 .
Organisms: Homo sapiens
Substrates and products: dihydrolipoamide + NAD+ -> lipoamide + NADH + H+; dihydrolipoic acid + NAD+ -> lipoic acid + NADH + H+
Cofactors: FAD; NAD+
Localisation: mitochondrion
Application: medicine (the enzyme is a DNA chelating agent. Enzyme binding to DNA presents a moonlight activity which may be used for DNA alkylating in cancer treatment)

Shin, D.; Lee, J.; You, J.H.; Kim, D.; Roh, J.L. Dihydrolipoamide dehydrogenase regulates cystine deprivation-induced ferroptosis in head and neck cancer (2020), Redox Biol., 30, 101418 .
Organisms: Homo sapiens
Function: physiological function (the enzyme regulates cystine deprivation-induced ferroptosis in head and neck cancer)
Expression: down-regulated (the expression level of the enzyme is significantly lower in the head and neck cancer than in normal cells)
Source tissue: AMC-HN-3 cell; AMC-HN-4 cell; AMC-HN-9 cell; head and neck cancer cell; HNC cell
Subunits: homodimer (2 * 54000, SDS-PAGE)

Dai, F.; Zhang, W.; Zhuang, Q.; Shao, Y.; Zhao, X.; Lv, Z.; Li, C. Dihydrolipoamide dehydrogenase of Vibrio splendidus is involved in adhesion to Apostichopus japonicus (2019), Virulence, 10, 839-848 .
Organisms: Vibrio splendidus, Vibrio splendidus LGP32
Substrates and products: DL-lipoamide + NADH + H+ -> DL-dihydrolipoamide + NAD+ [Vibrio splendidus, Vibrio splendidus LGP32]
Cofactors: NADH [Vibrio splendidus]
Function: physiological function (the enzyme is involved in adhesion to polystyrene as well as coelomocytes and other tissues like body wall, tentacle, muscle, respiratory tree and intestine from sea cucumber Apostichopus japonicas) [Vibrio splendidus]
Localisation: membrane (outer membrane) [Vibrio splendidus]
Subunits: x * 50900, isoform DLD1, calculated from amino acid sequence [Vibrio splendidus]; x * 51000, isoform DLD1, SDS-PAGE [Vibrio splendidus]; x * 53000, isoform DLD2, SDS-PAGE [Vibrio splendidus]; x * 53160, isoform DLD2, calculated from amino acid sequence [Vibrio splendidus]
pI: 5.3 (isoform DLD2, calculated from amino acid sequence) [Vibrio splendidus]; 5.6 (isoform DLD1, calculated from amino acid sequence) [Vibrio splendidus]
Cloning: expressed in Escherichia coli BL21(DE3) cells [Vibrio splendidus]
Purification: Ni-NTA Sepharose column chromatography [Vibrio splendidus]

Enzyme: EC 1.8.1.4: dihydrolipoyl dehydrogenase.
Kim 2020, Protein: DLD (P09622)
Kim 2020, Names used: dihydrolipoamide dehydrogenase; dihydrolipoamide:NAD+ oxidoreductase; E3
Kim 2021, Protein: DLD (P09622)
Kim 2021, Names used: dihydrolipoamide dehydrogenase; dihydrolipoamide:NAD+ oxidoreductase; E3
Dayan 2020, Protein: DLD (P09622)
Dayan 2020, Names used: dihydrolipoamide dehydrogenase E3; DLDH
Shin 2020, Names used: dihydrolipoamide dehydrogenase; DLD
Dai 2019, Names used: dihydrolipoamide dehydrogenase [Vibrio splendidus]; DLD1 (isoform) [Vibrio splendidus]; Dld2 (isoform) [Vibrio splendidus]